D-alanine degradation in Salmonella typhimurium (strain LT2 / SGSC1412 / ATCC 700720)

Class: Amino-acid degradation

Sub-pathway: NH(3) and pyruvate from D-alanine
Step 1 of 1: D-amino acid dehydrogenase, gene dadA (STM1803), UniProt Q8ZP17, EC 1.4.99.-
  a D-alpha-amino acid + A + H2O = a 2-oxocarboxylate + AH2 + NH4(+) [RHEA:18125]
  Cofactors: FAD
  Location: Cell inner membrane; Peripheral membrane protein
  Function: Oxidative deamination of D-amino acids.
